Physiome JSim model: BTEX10x2CircularFlow_0

MODEL FOR VALIDATING BTEX10x2_CircularFlow DIAGRAM:
Fixed Fixed Pipes Fixed Volume V1(t) Volume Vm Volume V2(t) ---------- ---------- ( ) --------------------- ( ) ( C1(t) ----> COMPARTMENT PIPE 1 ----> C2(t) ) ( ) --------------------- ( ) ( <---- COMPARTMENT PIPE 2 <--- ) ---------- ----------------------- ----------
This model consists of four compartmental models. There are two well stirred tanks, connected by two smaller pipes. The material circulates in a circular path.


Rules and equations
- C2 = A2 / V2
- CL = AL / Vm
- CR = AR / Vm
- d(A1)/dt = F * (CR - C1) * 0.0166667
- d(A2)/dt = F * (CL - C2) * 0.0166667
- d(AL)/dt = F * (C1 - CL) * 0.0166667
- d(AR)/dt = F * (C2 - CR) * 0.0166667
- C1 = A1 / V1

Parameters
A2 mmol; A1 mmol; Cp0 = 0 M; V2 = 0.1 ml; V1 = 0.1 ml; AR mmol; F = 3 ml/min; AL mmol; A10 = 1 mmol; A20 = 0 mmol; Vm = 0.03 ml

Initial assignments
- A1 = A10
- A2 = A20
- AL = Cp0 * Vm
- AR = Cp0 * Vm